Curated chemical-gene interactions, Comparative Toxicogenomics Database
Organism: Rattus norvegicus

The compound results in increased activity of protein:
- Cyp1a1 (PMID 39580082)

Compound: GSK484 (MeSH C000730139)
